A mathematical model (Escherichia coli)

Compartments: cell (size 1) GO:0005623

Species
- mRNA: symbol M; initial 0.000626; CHEBI:33699
- Betagalactosidase: symbol B; initial 0; UniProt P00722 lacZ
- allolactose: symbol A; initial 0.038; CHEBI:36229
- lactose_internal: symbol L; initial 0.372; CHEBI:17716; KEGG C00243
- permease: symbol P; initial 0.0149; UniProt P02920 lacY
- PartialmRNA: symbol I1; initial 0
- PartialBetagalactosidase: symbol I2; initial 0
- PartialPermease: symbol I3; initial 0
- External_Lactose: symbol L_e; initial 0.08; fixed; CHEBI:17716; KEGG C00243

Reactions
1. Basal_mRNA_Synthesis: (nothing) => mRNA
   rate = cell * gamma_0
   GO:0006351
2. mRNA_Degradation: mRNA => (nothing)
   rate = cell * M * (gamma_M + mu)
   GO:0006402
3. allolactose_controlled_mRNA_synthesis: PartialmRNA => mRNA
   rate = cell * I1 / tau_M
   GO:0009299
4. allolactose_controlled_partial_mRNA_synthesis: (nothing) => PartialmRNA
   modifier: allolactose (raises the rate)
   rate = cell * alpha_M * (K_1 * exp(mu * tau_M * (-2)) * A^2 + 1) / (K + K_1 * exp((-2) * mu * tau_M) * A^2)
   GO:0009299
5. Beta_galactosidase_Degradation: Betagalactosidase => (nothing)
   rate = cell * B * (gamma_B + mu)
   GO:0044257
6. Beta_galactosidase_synthesis: PartialBetagalactosidase => Betagalactosidase
   rate = cell * I2 / tau_B
   GO:0006412
7. Partial_Beta_galactosidase_synthesis: (nothing) => PartialBetagalactosidase
   modifier: mRNA (raises the rate)
   rate = cell * alpha_B * M * exp(-mu * tau_B)
   GO:0006412
8. Basal_Allolactose_Degradation: allolactose => (nothing)
   rate = cell * A * (gamma_A + mu)
   GO:0046352
9. Betagalactosidase_mediated_Allolactose_Degradation: allolactose => (nothing)
   modifier: Betagalactosidase (raises the rate)
   rate = cell * beta_A * B * A / (K_A + A)
   GO:0046352
10. Beta_galactosidase_reaction: lactose_internal => allolactose
   modifier: Betagalactosidase (raises the rate)
   rate = cell * alpha_A * B * L / (K_L + L)
   EC 3.2.1.108, GO:0004565
11. lactose_degradation: lactose_internal => (nothing)
   rate = cell * L * (gamma_L + mu)
   GO:0005990
12. Lactose_transport_out: lactose_internal => (nothing)
   modifier: permease (raises the rate)
   rate = cell * beta_L1 * P * L / (K_L1 + L)
   GO:0015155
13. Lactose_transport_in: (nothing) => lactose_internal
   modifiers: permease (raises the rate), External_Lactose (raises the rate)
   rate = cell * alpha_L * P * L_e / (K_Le + L_e)
   GO:0015155
14. permease_degradation: permease => (nothing)
   rate = cell * P * (gamma_P + mu)
   GO:0044257
15. permease_synthesis: PartialPermease => permease
   rate = cell * I3 / (tau_B + tau_P)
   GO:0006412
16. partial_permease_synthesis: (nothing) => PartialPermease
   modifier: mRNA (raises the rate)
   rate = cell * alpha_P * M * exp((-1) * mu * (tau_B + tau_P))
   GO:0006412

Parameters
mu = 0.0226; gamma_M = 0.411; gamma_B = 0.000833; gamma_A = 0.52; gamma_0 = 7.25e-07; K = 7200; alpha_M = 0.000997; tau_B = 2; alpha_A = 17600; K_L1 = 1.81; alpha_B = 0.0166; K_A = 1.95
beta_A = 21500; tau_M = 0.1; K_L = 0.97; gamma_L = 0; gamma_P = 0.65; alpha_L = 2880; alpha_P = 10; tau_P = 0.83; beta_L1 = 2650; K_Le = 0.26; K_1 = 25200

This is Yildirim2003_Lac_Operon (BioModels BIOMD0000000065).

Organism: Escherichia coli
Publication: PMID 12719218
Annotated as: GO:0045990

This a model from the article:
Feedback regulation in the lactose operon: a mathematical modeling study and comparison with experimental data.
Yildirim N, Mackey MC Biophys. J. 2003 12719218 ,
Abstract:
A mathematical model for the regulation of induction in the lac operon in Escherichia coli is presented. This model takes into account the dynamics of the permease facilitating the internalization of external lactose; internal lactose; beta-galactosidase, which is involved in the conversion of lactose to allolactose, glucose and galactose; the allolactose interactions with the lac repressor; and mRNA. The final model consists of five nonlinear differential delay equations with delays due to the transcription and translation process. We have paid particular attention to the estimation of the parameters in the model. We have tested our model against two sets of beta-galactosidase activity versus time data, as well as a set of data on beta-galactosidase activity during periodic phosphate feeding. In all three cases we find excellent agreement between the data and the model predictions. Analytical and numerical studies also indicate that for physiologically realistic values of the external lactose and the bacterial growth rate, a regime exists where there may be bistable steady-state behavior, and that this corresponds to a cusp bifurcation in the model dynamics.
The model reproduces the time profile of beta-galactosidase activity as shown in Fig 3 of the paper. The delay functions for transcription (M) and translation (B and P) have been implemented by introducing intermediates ( I1, I2 and I3) in the reaction scheme which then give their respective products (I1-> M, I2 ->B and I3 ->P) after an appropriate length of time. The steady state values, attained upon simulation of model equations, for Allolactose (A), mRNA (M), beta-galactosidase (B), Lactose (L), and Permease (P) match with those predicted by the paper. The model was successfully tested on Jarnac, MathSBML and COPASI